MNXR158518: Linoleoyl Coenzyme A, Ferrocytochrome B5:Oxygen Oxidoreductase (6, 7 Cis-Dehydrogenating)

Reaction: (6Z,9Z,12Z)-octadecatrienoyl-CoA (MNXM1104071) + NADP(+) (MNXM5) + 2 H2O (WATER) = H(+) (MNXM1) + O2 (MNXM735438) + (9Z,12Z)-octadecadienoyl-CoA (MNXM735506) + NADPH (MNXM738702)
Mass and charge balanced.

The same reaction in each source database:
- BiGG HMR_2368 (Linoleoyl Coenzyme A, Ferrocytochrome B5:Oxygen Oxidoreductase (6, 7 Cis-Dehydrogenating)): 2 H2O H2O + Nicotinamide adenine dinucleotide phosphate + Gamma-linolenoyl-CoA = H+ + Nicotinamide adenine dinucleotide phosphate - reduced + O2 O2 + Linoleic coenzyme A
